Organism: Drosophila melanogaster
Source: DroID transcription factor to gene interactions (part 1 of 2)

Targets from REDfly-18-JAN-11 (1):
- bap (bagpipe)

Targets from modENCODE-24-JAN-11 (5177):
spn-B, rod, Vps28, PNPase, CG3625, CG7627, bigmax, JIL-1, mRpL36, CG8360, FBgn0015541, bif, hry, AdipoR, Rip11, FBgn0261593, gammaSnap1, blp, CG14441, VhaAC45, Spt, how, CG9483, CG30383, D2hgdh,
GstO1, FBgn0024332, CG10137, Nup93-1, Arfrp1, Arf1, RpS9, HipHop, Ts, RpS3A, mira, zf30C, CG10336, sigmar, Det, Prosbeta2R2, RpL29, CG1024, vari, CG7903, Crag, htt, IntS11, Rab30, Lmx1a,
Odj, fh, CG34021, Drsl1, Dus1, CG12877, CG7148, Xrcc2, CG42371, Ibf1, CG6891, sano, l(2)k09913, RpL39, OstDelta, Ilp6, CG15525, CG2100, Non2, Gba1b, FBgn0029128, CG15877, pbl, Hem, Hipk,
Creld, CG3632, CR15345, ND-13B, Gga, atl, CG11699, Hr4, dob, TSG101, RhoU, Ypel, CG33107, otk2, Uvrag, SMC6, CG14926, ush, ERp60, Snrk, klg, CG3909, Srp54, CCT4, crc,
pyd, 5-HT2A, CG8892, Bicra, CG8237, Cnx99A, Mkrn1, galla-1, svp, nmdyn-D7, CG17266, Dlg5, CG17068, CG8929, Pp2C1, Cdc27, CG15706, asp, CG3732, CG9117, mtTFB2, Gpdh1, Ppt2, CG13465, pod1,
wls, CG18661, CG42637, ftz, Smr, NAT1, Plod, CG17328, nst, Tbp, Hmx, Sf3b6, Tasp1, CycB, Pde8, dUTPase, mAChR-A, Sirt7, Ser, CG13398, RpL12, Sox21b, prtp, vir, ND-B14.5B,
tio, CG6340, CkIIalpha, CG11403, CG31957, CalpB, CR30409, Evi5, ASPP, Syx1A, Lam, Piezo, MED17, Rcd5, Pino, CG6230, CG5569, Dpm2, Amt, Fit1, yellow-f2, Sec63, Vav, Hus1-like, mRpL53,
wbl, RpL9, eIF3a, Sar1, chif, CG11655, dx, oc, Nup44A, CG6015, CG31344, CG17219, mRpS31, hh, CG13625, pita, egr, CG7488, Su(z)12, Dlc90F, CG32679, mRpL16, Alr, Polr3A, mEFG1,
CG7950, CG32037, glec, Polr3H, CG16985, CG3402, Nup154, Nup50, Dp1, Bx42, Alh, Ntf-2, Non3, Nazo, SecS, ci, neur, Invadolysin, Dpy-30L1, Naa40, mys, CG7102, CG3436, Kaz, Taf2,
IntS4, tsg, SMSr, wol, Vps35, CG31278, Gk1, MFS15, PCNA, Eip75B, CG4382, Glut4EF, mRpL28, Cwc25, CG8306, CG15027, ohgt, Prp19, HLH54F, CG7600, CG5281, Nuf2, Rpp21, Rpp14a, Rbf,
trr, CG6650, CG1172, Cap-D2, CG18536, porin, Hmbs, CG31606, escl, CG2258, CG11696, CG8520, beta4GalNAcTB, FBgn0010575, Noc2, FBgn0261882, Kdm3, Tsp42Ea, l(2)k10201, CG12576, Trpml, CG12241, nht, vimar, Psc,
dbo, l(2)k01209, Nmt, CG34250, Rpp14b, CG31710, Mcm2, CG13428, CG7059, ksh, Dap160, fog, snf, Tgi, Elp3, ppk19, CG7849, Ptip, ND-B14, CG9154, Prx6b, MBD-R2, Rpt3R, pll, odd,
borr, Sbat, oxt, ADD1, FBgn0038341, UQCR-C2, FBgn0036615, bbg, OtopLa, Cul3, CG2794, PolG2, Prosbeta6, Dpit47, fmt, CG4975, G6P, COX5A, CG9107, CG3704, CG7168, SelT, Asph, ScsbetaG, RpL28,
Thor, CG12708, ss, RpS13, CG14711, CG2145, maf-S, drm, jp, Pex14, Rab3-GAP, Hr39, Akap200, Nf1, cib, ERp44, scra, CG10365, Sbds, Lerp, l(3)73Ah, Ubc7, MRG15, pdm2, siz,
disp, FBgn0028336, spri, Tbcd, vig, mRF1, CoRest, CG31998, ATPCL, CG8617, Su(var)3-3, Spp, srw, Ptp99A, CG10405, ND-MLRQ, RagC-D, gfzf, CG13365, TfIIA-S, Tim10, car, hid, ac, Gorab,
Picot, CG12895, fne, ebd2, CG5116, CG14232, NetB, tko, CG31313, Tango2, Gmer, CBP, CG33262, eEF1gamma, DnaJ-1, lost, Usp15-31, ocm, CG31275, RhoL, bai, CaBP1, dve, Idh3g, CG13689,
l(2)gd1, CG18190, CG34231, TP53INP, Blos2, CG32772, ND-20, CG8765, CG11722, Ptp4E, cue, mRpL22, CG31999, CG17249, CG30091, epsilonCOP, H15, Hacl, NTPase, Prim1, FBgn0265434, CG9166, CG4768, IKKbeta, Cp110,
CG13123, CG9853, CG34290, Cse1, Mms19, CG8188, CG32369, CG42379, CG13898, Zmynd8, CG2931, CG30392, Dbct, CG7997, papi, ATPsynC, CG1812, CG4186, MED14, Reph, CG6425, CheA29a, Acn, Lap1, CenB1A,
SIDL, Sur-8, CG1571, CG15916, CSN1b, Pex6, RN-tre, Cph, H, Ent2, RpL8, Sumo, Vps45, FBgn0002607, Aprt, Vps26, CG4497, qkr58E-1, CG14710, wash, Taf3, slmb, Dyb, Rrp47, px,
trem, Spt6, wb, RhoGAP15B, FBgn0038639, CG3511, Pgm1, Wsck, grh, Hrb98DE, CG5002, nmdyn-D6, CG10077, CG42258, btsz, Flo2, CG7810, Oseg1, wap, PolD1, tutl, Lac, FBgn0000497, TrpRS, CG11110,
Adar, slp2, Rtf1, NiPp1, CG5004, UbcE2H, CG2200, Idi, Cox17, CG11151, CG8314, CD98hc, meso18E, Blm, ry, ttk, Mau2, CG3631, CkIIbeta, CG33096, ChLD3, Xpac, Stim, CG6044, fdl,
Pc, Pdk1, FBgn0003328, CG8289, RpS24, LBR, Dg, rib, RpS20, RpL24-like, YME1L, Trmt6, RnpS1, Pmvk, PsGEF, BHD, trbd, FBgn0259705, CG10462, elm, prd, CG4679, Psf3, Tango9, d4,
U4-U6-60K, Rm62, upd1, FBgn0053199, mRpL43, alpha-Man-IIb, FBgn0000409, Acat2, lute, Tfb5, rngo, RpL18, spn-D, Pbp95, drosha, mei-W68, CycB3, CG6766, Ric, T48, lov, fwe, Nedd4, Ahcy, CG33332,
Hsp83, CG6574, Vti1a, RpS15, CG14104, osa, CG5880, cbc, POSH, RpL41, Mpc1, Ythdf, Act57B, Wdr33, CG7966, CG42554, Moca-cyp, Rbm13, alphaTub84D, CG1785, CG14492, CG1598, CG8818, CG9344, comm,
CG9135, Ide, CG4593, lncRNA:CR32027, mRpS17, Mapmodulin, phr, Mvk, RhoGAP1A, senju, caup, hts, mei-S332, p130CAS, Prosap, Atg17, RapGAP1, Sec5, PhKgamma, SelG, RPA1, RpLP1, hrm, DCAF12, CadN,
VhaM9.7-b, puc, Tmx3, Exo70, Flo1, NSD, Rgl, Usp20-33, CG13430, CG3548, sti, Dredd, thr, Sps2, Phf5a, Shrm, fs(2)ltoPP43, mRpS23, Cenp-C, Rbp1-like, MagR, edl, Ugalt, rumi, so,
sip2, mRpL39, CG32767, Nelf-A, HP4, MAGE, l(1)G0469, dop, FBgn0259979, CG5245, Clic, Taf10b, Ant2, PIG-O, ldbr, CG42788, P32, gb, CG32832, Mettl14, CG15390, geminin, lawc, CG42238, ifc,
CG13326, CG6136, CG13097, upSET, abd-A, disco, dom, Mhcl, RpL34b, CycY, Pez, chn, if, Ifrd1, CG14657, CG5033, eIF6, Rpt3, Vps60, brat, Manf, CG42556, Uck, Wbp2, tei,
Indy, Wdfy2, CG13921, CG5726, CG5846, Pdrg1, dpp, Atg101, mTerf3, RfC3, hrg, ZnT41F, Atg5, CG4927, Hexim, CG1529, AspRS, ash2, CG16903, CG8671, Nf-YA, HDAC1, Camp, Polr1D, CG43901,
CG1910, CkIIalpha-i3, CG34194, CG14220, ana3, Ist1, CG4119, Dus2, Mad, nvy, CG11975, Rad60, Oatp74D, Svip, CG5715, dtn, CG33116, Tmtc3, Asx, CG14968, CG6674, Adss, CG1582, Ccdc114, 14-3-3epsilon,
Jhbp2, rho-4, Galphaq, Usp47, eIF2A, CG8939, sloth1, Clbn, Rab2, mEFTu1, Sc2, Dhdds, FBgn0250876, ind, CG32161, MAN1, Sf3b1, peb, brn, CG1463, bmm, RhoGEF3, PDZ-GEF, PNKP, Art3,
CG31145, Edc3, Iswi, CG42588, CG32066, CG7840, pyr, CG10055, CG42239, Xe7, CG6707, Dhc64C, CG6966, CG15743, Coprox, Tdrd3, CG9586, CG30105, CG1354, anchor, bel, CCT7, Sema1b, Pabp2, Cyp6a22,
CG18508, CG9581, CanB2, Snx27, PPP4R2r, Atac1, ihog, kz, CtsF, CG42376, Chd1, gprs, baf, CG3638, Rai1, Pfrx, msl-2, sp3, CG4611, CG2201, TfIIS, corolla, CG7945, D19B, Pi3K68D,
CG8067, SREBP, CG5013, CG1578, Reps, eIF4EHP, CG17786, Su(Tpl), CG8209, Mpp6, CG32022, su(Hw), CG11127, CG12817, Mat1, CG1888, E(spl)m7-HLH, Rac2, gcl, SCOT, Asap, pum, Hsc70-3, Aef1, SMC1,
kat80, nxf2, Spec2, ArfGAP3, CG11970, Parg, KrT95D, CG8483, Rpt1, yki, Prp6, Abd-B, CG7379, CG9875, CG18809, mRpL1, CG7518, Kah, CG31715, Nph, RpS15Aa, Pak3, Ufd1, CG5776, CG5746,
Rae1, Usp12-46, Trs31, CG32576, l(1)G0020, CG1951, RtGEF, SNCF, mura, alpha-Man-Ia, lolal, RFeSP, CG42553, out, mRpL35, udt, MME1, Sfxn2, endos, CG5180, CG6729, ND-20L, ENGase, Zwilch, CG11537,
att-ORFB, Polr2H, msn, mRpS18A, CG5056, CG3927, CG10939, sip1, wgn, p115, Drak, ND-42, RpS23, tipE, FBgn0011571, Galphas, Hmgcl, CG9776, CG11583, rpr, lncRNA:CR42862, CG6610, sax, SmD1, atos,
CG10195, HIPP1, Paip1, CSN5, Rrp40, PGAP1, CG5808, mRpL3, CG10209, RpS26, pdgy, CG32147, twi, Frl, Gnf1, CG10628, PLCXD, Ama, Edem2, Dgkepsilon, Rab11, CG9427, CG7556, CG12420, Alg7,
Rox8, Cpsf73, ocn, Polr2F, Cdk8, Hpr1, IFT46, Flacc, eIF4E1, ksr, unc-4, l(1)G0320, Rbf2, Dph1, Nasp, Nepl7, CG8312, CG4820, CG18764, jvl, mAcon1, seq, CG15715, CG10347, CG12896,
CG3097, Phf7, Doc2, alien, CG8860, CG9084, CG11523, CG4440, flw, IntS10, CG8173, tok, CG7139, CG14818, Pli, CG7332, scf, FBgn0015393, Dyrk2, CG12112, sced, CG6695, RpS27A, ergic53, Arms,
AlaRS-m, CG6983, Rtca, CG31211, Ogg1, lab, Surf4, cyst, pkaap, CG13084, CG14252, Pgam5, Bub1, Rph, Sap-r, CG1671, Krn, Usp16-45, CG5934, FBgn0086899, Cmpk, BCAS2, fzy, plu, Pex19,
SP1173, mRpS18B, Ten-m, CG4951, Nup214, C3G, FBgn0032915, pim, CG17202, bnl, CG17841, Phax, CG4074, CG7646, Pink1, mRpS30, CG34117, Sec16, Las, CG2812, spd-2, temp, lncRNA:CR34052, CRIF, CG10222,
CCT3, Fbxl4, Wnt5, Scsalpha2, tal-1A, Mtr3, ari-2, l(3)mbt, Or88a, Ptpmeg2, crq, KdelR, ktub, Rpn7, CG31041, par-1, l(2)05714, RfC4, Lint-O, Psa, Ankrd49, Agpat3, E(Pc), CG7694, CG5731,
FBgn0261548, CG30109, Snx3, Usp1, CG8187, Not11, CG4004, Rev1, CG4942, Ipo9, puml, Tbca, kin17, CG33523, UQCR-6.4, Su(var)2-HP2, Cip4, fliI, Vlet, Gfat2, Rab7, RpL6, dysf, ara, L2HGDH,
CG31550, FBgn0035411, Pih1D1, Xbp1, Tsp26A, FBgn0038891, CG18259, mi, Dyrk3, Spase22-23, PTPMT1, Drp1, Nipped-A, CG15561, Rb97D, RpL7, EMC3, hfp, CG32533, BI-1, CG9356, sdt, Rtel1, ND-B8, CG30183,
Rad1, ClpP, Hrb87F, Arc42, Sbf, Papss, CG8642, fu, ttv, CG10747, Psi, roq, MED23, mars, CG2260, Rpn1, byn, Naa30B, Inx3, sowah, slx1, PolE4, Osi17, Wdr62, cert,
Ttc7, sws, CG1847, fray, Keap1, CG8389, Hel25E, FBgn0032361, stau, CG11920, Exo84, Prosbeta1, Cep164, awd, CG1492, spt4, Cdk4, CG11593, nod, Elba1, CG3829, CG13599, Irbp, cmet, Tollo,
Tbc1d22, MED19, FBgn0052226, l(1)sc, CG15141, DNAlig1, rgr, Nep1, sdk, pps, CG42671, sens-2, ppl, CG4866, dunk, CG2852, Itpr, Mov10, CG8281, ssp, CG34107, BuGZ, CG11999, NFAT, mahe,
CG6686, Ndfip, ctp, TppII, RIOK1, Fim, Dad1, RpLP2, Nup62, Pepck1, CG15535, CG15019, Trs20, Prp8, CG7453, Boh2, FBgn0265988, for, PH4alphaEFB, Sara, Ada2b, eIF5, zfh1, CG1486, Fibp,
MTA1-like, TTLL4B, CG7739, mspo, Gas41, CG13894, ttm50, CG18528, Ipk2, CG11050, dlt, CG7744, Usp30, CG7430, CG1324, Task6, CG12991, CG12848, msps, lok, Sf3b2, tsh, CG12581, Bruce, Nct,
CG32486, CG6013, CG15914, Ssrp, Tace, miple2, CG42724, aop, RpL13, mld, RalGPS, exd, CNBP, CG4194, CG34214, Art4, nej, Nubpl, Sema2a, CG1662, rtv, Fbxo42, Prosalpha6, sky, SH3PX1,
tweek, unc-13, velo, Cpes, CG7222, aph-1, CG1907, X11L, CG16865, CG30015, ed, spel1, ATPsynbeta, CG16812, not, Zn72D, egh, Pvf3, Ctl2, CycK, Nup75, Nrt, Samuel, dbr, CG10555,
DIP-epsilon, CG5516, Sirt4, vnd, crb, RpS21, RpL40, bin3, hb, snRNP-U1-70K, CG31886, CG16813, CG18269, Fmr1, magu, CG32264, Tbc1d8-9, Ars2, Bacc, VepD, p38c, squ, FBgn0041203, CG3500, CG13901,
FBgn0050007, sstn, mub, Cyp1, CG42488, RhoGAP16F, dpr7, CG17059, pic, Brr2, Ctu2, Acp95EF, Arv1, rho-7, al, CG6094, Edem1, CG12698, CG31141, Caf1-105, CG14411, CG7987, CG9406, pk, Ns1,
Smn, FBgn0050118, Kdm2, mRpS35, RpS15Ab, COX7A, slim, Ugt316A1, CG10576, G9a, kay, udd, EloA, Gnptab, Bem46, CG17646, ND-MNLL, Acbp1, CG10694, Sans, Nmnat, Iru, mRpL51, sub, CG34133,
slou, CG7656, FBgn0001981, CG11964, RpL17, Tcs4, Cap-D3, kappaB-Ras, Mgat2, raskol, Hip14, Sry-alpha, FBgn0026753, CG11134, FBgn0024977, sns, lft, mex1, mIF2, par-6, hzg, CG6788, Sdc, CG4806, bora,
CG6282, sba, ham, SdhAL, CG8839, CG9393, CG10674, CG31717, BTBD9, CG7655, mRpS16, Pdcd4, CG14563, tral, janA, dup, CG12974, Rab27, Mesh1, Nxf3, CG13339, Cont, CycE, klar, Spt7,
MFS14, CG3907, mRpL23, FBgn0019947, QIL1, Skp2, waw, LanA, UBL3, vvl, Wee1, IPIP, FucTA, Madm, CG8950, CG4645, tex, CRMP, Srp72, jbug, hbn, Hers, Lk6, apt, tinc,
CG31635, CG5953, Nup205, wapl, CycG, Tip60, Gyc76C, Dgp-1, lin-52, RASSF8, CG2765, FBgn0014002, Acf, CG8142, colt, HDAC6, CG8004, Apc2, CG31955, Stat92E, CG5199, ctrip, CG1824, CG1806, LSm7,
Lamp1, sgg, mud, ash1, lncRNA:CR13130, AP-1mu, CG13692, His3.3B, pAbp, Zcchc7, Nup107, CG7544, Btk, bnb, sima, Neu2, mrva, Uba1, LanB2, Ent1, brwl, dar1, CG14891, GluRS-m, Vta1,
ytr, CG6689, alc, Vps8, GCS1, Graf, CG31612, mRpL45, CG18549, Z600, CYLD, CG8132, Pef, bdg, l(3)76BDm, run, Mitofilin, cnc, hpo, Rab26, Cap-G, RpS28b, sta, l(2)k14505, ATPsynO,
CrebB, Ilk, CG9667, CG33792, CG32075, FBgn0036546, tgo, D, CG1265, FBgn0266421, ca, Drgx, CG4911, zfh2, CG2909, CG34150, eIF2alpha, Ugt317A1, CG6928, Smg6, NELF-B, CG10904, CG13029, e(y)3, didum,
Ada3, CG31495, CG9281, vap, CG9171, PheRS-m, Atpalpha, RpL30, CG11601, Gli, CG8773, CG6665, CG2887, CG8135, Caf1-180, CG2614, Rad9, CycT, mEFTs, tsu, Spn55B, Rpn2, Map60, tay, eIF3l,
Ciao1, vls, CG11777, CG8490, Desat1, E(spl)m8-HLH, CG17600, CG14683, CG5895, chk, Pat1, GlcAT-I, hiw, Taf9, Atg2, crp, Mabi, Pcl, cbt, CG7523, BobA, Nup153, CG7407, eg, CG13603,
Ptp69D, aPKC, CG2021, CG11125, Faf2, CG8993, eIF4G2, Rrp45, Rs1, CG34179, Membrin, ptc, Atg8a, Cpsf100, CG10802, CG43163, CG8858, mRpL41, Fkbp12, CG10803, CG31122, Fili, twin, gem, ps,
CG17272, grp, Miga, CG6683, CaMKII, CG10804, CG34203, Br140, CG30020, Apl, Hacd1, Nmda1, CG33493, Pfdn6, dap, ras, FBgn0034133, Arp1, CG7668, eIF2Bdelta, Cdk2, CG12321, CG31638, uif, mod(mdg4),
mor, Lnpk, CG17233, MED1, ImpE3, Cortactin, Prp40, CrebA, Trp1, CG3817, RhoGAP71E, Hacd2, sv, pch2, Trl, CG3434, Ranbp21, Pur-alpha, smg, Ice1, Rtnl2, Axud1, ND-SGDH, mip120, Scgbeta,
MED26, ari-1, olf413, SLIRP2, CG15375, CG4239, Nup98-96, Daxx, MESK2, robl, Nrg, scat, Nt5c, Smurf, Cog3, Plzf, Pex11ab, CG4338, Rdh1, Cyp4d20, Polr3C, CG31637, CG14937, CG15233, Spps,
Pp2A-29B, Spt20, CG16753, CG11382, Fem-1, clu, CG13427, ArfGAP1, CG12863, mms4, Antp, CG11586, Zyx, Bsg, Arp3, CG42455, CG31368, Rme-8, CG42232, lobo, CG3760, ave, Topors, UQCR-Q, spoon,
CG5500, CG11791, Df31, eIF2D, Epp, CG3918, fs(1)K10, BORCS6, Jhbp14, CG31792, Ire1, ThrRS, CG11885, cad, CG10948, Tnpo, CG13086, Poxm, CG13216, AhcyL1, vig2, Rab8, lilli, CG9837, Nuak,
rpk, CG12341, chico, ClC-c, AGO2, pb, CG12948, CG4751, CG11122, Vha55, CG14502, CG7791, pns, CG7369, 14-3-3zeta, CG6550, mip40, GCC185, Myo31DF, ago, ND-ASHI, CG12236, Grip75, cin, FBgn0022772,
TfIIB, bowl, amrt, kel, CG5194, Dhx15, CG11498, Gapvd1, Socs16D, fz2, CG32452, S6KL, mRpL21, Prtl99C, HDAC3, CG4455, Nacalpha, mmy, CG9175, Eph, spict, sqh, sd, mrj, bic,
CG15170, Gsc, sprt, Mrp5, CG13712, l(1)10Bb, CG9328, Ir60b, cact, morgue, FBgn0031821, CG3224, nan, Rack1, CG3587, msl-1, CARPA, bug, MED4, Mdr49, rho, zen, pico, CG18132, CG10737,
Arpc3A, CG7083, CG1307, Hr83, Coa8, CG7239, Rab19, CG11756, ND-B17.2, kraken, Pcf11, exu, Ref1, alphaTub84B, CG5131, bon, Awh, dac, CG6701, CG14829, Mnn1, Coop, CG33158, Ir48c, kek5,
CG33932, shep, CG8010, Tmep, gw, CG9577, garz, CG4098, Ziz, CG18428, Grip91, spir, MAPk-Ak2, Alg1, Ssb-c31a, Orc6, CG34199, mthl14, ND-MWFE, Scsalpha1, S, CG1703, Dok, ko, Max,
CROT, bves, PIG-A, CG31522, Adk2, Slu7, CG5439, Fbl6, CG31917, CG30380, nrv2, CG9795, Cisd2, corto, CG3176, RpL10, CG15514, Toll-6, CG12182, IntS8, dia, Mer, Arfip, Vsx2, CG7943,
l(2)k09022, Diap2, Ho, RpL38, FBgn0037636, mim, CG12986, mgr, mago, CG31109, CG9855, c12.1, Patronin, ogre, whd, CG3652, Nup160, qkr58E-3, uzip, Ip259, tty, Klp10A, Xxylt, Nprl3, CG7271,
CG33325, CG17019, lbe, Notum, gogo, Rab3GAP1, CG1840, robls54B, Mondo, Spt-I, pad, Blimp-1, m-cup, CG31125, Mkk4, Pdk, CtsL4, Arp6, Gp93, Clamp, CG14694, CG13177, timeout, mgl, RNaseX25,
SppL, cuff, CG5823, E2f2, CG17574, bchs, CG30289, EcR, eEF1alpha2, CG1344, Bka, pnut, imd, CG11927, Spc25, Dcr-2, Lsd-1, ovo, Use1, CG3651, CG2865, Mef2, CG32988, Nap1, CG8526,
Pyroxd1, CG10949, sqd, Herp, Sik3, nAChRbeta2, FBgn0267727, Mgat4a, CG42568, CG15382, Sema1a, Tfb1, wda, CG11723, CG42676, Fsn, hyd, Septin1, Bin1, CG31388, Eaf, CG10864, FucTB, Su(var)3-7, Arl2,
REPTOR-BP, CG7747, Tsen34, CG6153, Sk2, CG15536, Bx, CG33985, phr6-4, CG14451, alpha-Cat, Mys45A, CG17625, Tbcc, Ccm3, Prosalpha4T1, vg, JMJD6, CG13484, mad2, RpS14a, CG7011, mle, polo, CG1943,
Tif-IA, Ltn1, CG14506, Slik, Rnf11, CG5196, Cerk, Cdc42, muskelin, CG30379, CG7884, AIMP1, Baldspot, Sgf29, CIAPIN1, snRNP-U1-C, kek4, c12.2, mnd, Elp1, fry, CG12054, scpr-C, tup, CG11698,
tacc, bou, Drep2, arx, alt, Acat1, Panx, CG32813, Mvb12, DCTN5-p25, Fbxl7, grsm, CG2162, CG43759, upd2, cpa, simj, CG14322, hng2, subdued, Ubc2, Wdr37, Rfk, CG8155, CG13784,
CG17598, pen-2, TfIIFalpha, LysRS, CG34293, arm, CG12659, CG11596, Serinc, Rab23, Synd, gpp, ssp2, Srp14, rno, Socs36E, Cirl, Slbp, CG4619, FBgn0035987, Dph2, Rab39, CG30496, Adck5, CG16986,
CG3165, Doc1, Fur1, CG31111, FBgn0000556, CG15908, FBgn0013984, chrb, CG9609, Nup93-2, Psf1, AcCoAS, Chchd3, CG11034, CG33144, CG30344, htl, Chi, CG15358, Dhc62B, Start1, CG12170, Mi-2, Unc50, Liprin-beta,
rig, CG3857, Dfd, Ada, pds5, CG31460, Xpd, cora, mus81, CG33228, Wnt2, CG14647, ORMDL, CG6204, IntS12, mute, Atx-1, FBgn0019948, TM9SF2, barr, CG30122, nerfin-1, CG30195, CG10338, CG14879,
dj-1beta, Vha36-1, Ptp10D, l(3)07882, eas, Ucp4A, CG32262, dgt4, CG3281, ReepA, CycD, ref(2)P, CG16959, CG33474, her, CG7029, Tim17b2, Nek2, Prosbeta5, prod, Nop56, CG32280, Lztr1, eIF3k, CG10581,
Nup35, CG10343, Nagk, CG12301, HmgZ, scny, Tk, asRNA:CR42254, Pus10, east, oaf, Ndc1, IntS1, CG8908, CG2712, CG10165, CG7215, Arpc5, Nup188, Zip102B, RasGAP1, pyx, CG1074, Ube3a, Akt,
CG14135, Doa, Nca, FER, MED25, Pop5, nullo, Vha100-2, aru, Lpin, mRpS18C, Nup54, Cdc7, bi, RpL36, Cdc37, Hydr1, obe, wde, CG3226, PIG-C, betaGlu, Caf1-55, Mtr4, CG33774,
tefu, CG42245, CG14995, sau, fz, DJ-1alpha, dos, CCT5, CG31626, CG2924, GAPcenA, MEP-1, Septin2, CG15343, CG2926, CG3085, Vps13, Nsf2, CG34224, SMC3, lqf, mRpS6, CG9386, E(spl)m5-HLH, Srrm1,
Ski6, Etl1, lva, laza, term, PIG-Q, smid, CG17327, Ppa, CG17127, lncRNA:CR30055, CG31523, CG4880, DCP2, zen2, CG1317, CG8064, CG31548, ckn, CG13887, CG8066, eIF1, CG45263, Gmppa, Mgat3,
CG18870, HisCl1, Atu, cav, ben, CG9849, CG5793, CG3032, tho2, Naa80, PGS1, CG7275, insc, CG12920, Tim8, CG2247, Polr3F, Kcmf1, sad, CG33108, DCTN1-p150, ck, gcm2, l(2)34Fd, Calr,
Spn, CG5262, CG8097, CG14434, wntD, scrt, CG8243, Rilpl, Nep7, Orc5, B52, CG11656, CG4658, CG34308, Rcd-1, Ino80, Mt2, Ilp4, Drat, chb, CG12320, Lamtor5, CG8668, Tl, HSPC300,
Ance-5, Fkbp39, asrij, RpS30, E2f1, sala, tal-AA, Hsc20, CG10353, Magi, CG5445, SCaMC, eIF3m, CG15628, CG7985, CG14270, CG15386, Dus3, CDK2AP1, eIF3j, SpdS, CG4282, Cyfip, Trx2, RpL13A,
CG7394, Gint3, CG3430, Ostgamma, cos, CG10376, CG42336, pn, DCP1, net, Itgbn, Taf13, Src42A, CG7745, eIF4E6, MED6, CG18731, CG13384, CG4612, CG14130, FBgn0261241, CG3149, CG18596, Syx16, Zif,
RpS19a, CG13713, ND-B16.6, cactin, ox, Liprin-alpha, Vps39, CG13218, CG10395, tub, CG17078, CG2915, Nopp140, Sas-4, CG8768, FBgn0036999, ema, Bcs1, Sys1, CG6693, pcm, Nedd8, SCCRO, CG1958, shv,
Acyp2, Ssu72, Fak, JTBR, mew, Larp7, c(3)G, CG8611, CG42748, FoxK, CG18766, DNAlig4, mri, Pka-C3, BRWD3, arr, CG17612, Bet5, CG31038, IntS14, Rpn5, Brms1, Rpe, vih, CG30016,
CG5478, Plc21C, inv, CG14014, nkd, CG32313, Vha16-5, BBS1, Atg18a, CG34163, CG7006, eIF3d1, CG3894, trsn, MED31, twr, CG8545, RNaseZ, CG8944, CG8003, CG31855, CG3061, CG12935, mEFTu2, CG5273,
ND-B18, dbe, CG5274, sro, Dref, Ulp1, CG14312, VhaPPA1-1, Trm7-32, Dbp73D, CG17385, CG17660, zuc, Rpn9, RpS27, msk, Blos1, CG9784, AP-1gamma, Lmpt, CG30394, robo1, CG32263, Snx21, AsnRS,
anne, orion, frc, Taf4, spag, Fnta, ItgaPS5, pins, Sem1, RpS11, Rich, Der-1, Clp, Ubc10, CG17187, sloth2, CG9948, Nulp1, CG17207, VhaM9.7-a, CG7685, mxc, RpS16, CG6885, sr,
CG10283, CG4291, Pbp49, pelo, CG3735, Trpgamma, mrn, dib, akirin, levy, FBgn0086901, CG1544, MED10, Enoph, Ras85D, Atg4b, unk, GlyRS, RpS3, CG14074, Paip2, Ucp4C, CG15120, RpL14, CG12010,
CR33797, CG11563, Art1, CG30403, dlg1, mahj, Rrp4, dati, CG6244, sm, jeb, retm, ball, CG11825, pnr, bbx, jar, eIF3f2, Su(z)2, Pop4, CG14667, Patsas, ND-18, ATPsynD, CG4456,
Mettl3, CG5902, stas, Rho1, skl, CG10214, Rcd1, MED20, ATPsynF, CG9300, CG32095, Gp150, CG10053, dikar, wcy, hng1, Ras64B, GXIVsPLA2, CG4743, Dbx, Rab40, GalT1, PlexB, insv, mts,
Vsp37A, CG34132, CG13096, CG18540, Tsp42Ee, CG5961, CHES-1-like, CG8814, mRpL37, CG4970, Chd3, CG13334, Rpn3, CG15160, Sws1, Mical, Sod3, cv-2, bgm, TfAP-2, CG2186, rump, Chchd2, CG6066, Mat89Ba

Transcription factor: Med (Medea)
